A KEGG ortholog group

Pathways
- Proteoglycans in cancer (map05205)
- MicroRNAs in cancer (map05206)

Diseases
- Congenital vertical talus (H00929)

Functional classification
- KEGG Orthology (KO) > Brite Hierarchies > Protein families: genetic information processing > Transcription factors
- Transcription factors > Eukaryotic type > Helix-turn-helix > Homeo domain ANTP: HOXL

This ortholog is homrobox protein Hox-D10.
KEGG ortholog K09295
Symbol: HOXD10

Genes in model organisms
- Homo sapiens (human): HOXD10
- Mus musculus (house mouse): Hoxa10, Hoxd10
- Rattus norvegicus (rat): Hoxd10
- Danio rerio (zebrafish): hoxd10a

References
- Zappavigna V et al. HOX4 genes encode transcription factors with potential auto- and cross-regulatory capacities. EMBO J 10:4177-87 (1991) PMID:1756725
